ELSPBP1: pathway-derived functional interactions
Reactome functional interaction network. Organism: Homo sapiens.

ELSPBP1 is functionally linked, without direction, to [same complex, shared input] HAND1, HAND2, MEF2C, NKX2-5.